LAC1 (Ceramide synthase LAC1, P28496), Saccharomyces cerevisiae S288c

Lipid metabolism enzyme curated in SwissLipids (SLP:000000277). Curated reactions: 4.

1. hexacosanoyl-CoA + octadecasphinganine => H+ + N-(hexacosanoyl)-sphinganine + CoA (RHEA:33352)
2. eicosanoyl-CoA + octadecasphinganine => CoA + N-(eicosanoyl)-sphinganine + H+ (RHEA:36556)
3. octadecasphinganine + Fatty acyl-CoA => CoA + H+ + Ceramide (d18:0) (RHEA:34736)
4. 4-hydroxysphinganine + Fatty acyl-CoA => Ceramide (t18:0) + H+ + CoA (RHEA:35652)